MAP1S (microtubule-associated protein 1S)
Signalling relations curated in SPIKE. Organism: Homo sapiens.

- Interacts with: BPY2 (Y2H) [PMID 14627543]; SOCS3 [PMID 19027008]